Organism: Shigella sonnei

Sub-pathway: 5,6,7,8-tetrahydrofolate from 7,8-dihydrofolate
Step 1 of 1: Dihydrofolate reductase type 8, gene dhfrVIII, UniProt P0ABQ8, EC 1.5.1.3
  (6S)-5,6,7,8-tetrahydrofolate + NADP(+) = 7,8-dihydrofolate + NADPH + H(+) [RHEA:15009]

Pathway: tetrahydrofolate biosynthesis (cofactor biosynthesis) in Shigella sonnei.
